Target: GADD45A
Organism: Homo sapiens
Identifier: P24522
Protein name: Growth arrest and DNA damage-inducible protein GADD45 alpha

Regulation collected from pathway and interaction resources:
- BRCA1 (Breast cancer type 1 susceptibility protein) activates GADD45A [ACSN, SPIKE, Wang; PMID 10367887, 10779360, 10962562, 11877377, 12496474, 12771027, 15459660, 19004803, 19793801, 20029420, 21060331, 21337561, 9346961, 9892649, 10528224, 15650754]
- FOXO3 (Forkhead box protein O3) activates GADD45A [ACSN, SPIKE, Wang; PMID 10783894, 11094066, 11154281, 11994454, 15509806, 16288288, 17646672, 18644865, 20673124, 14976264]
- FOXO4 (Forkhead box protein O4) activates GADD45A [ACSN, Wang; PMID 10217147, 10783894, 11094066, 11313479, 11994454, 12391153, 15509806, 17646672, 20673124]
- CDK1 (Cyclin-dependent kinase 1) acts on GADD45A [BioGRID, DIP, HINT, HPRD, PhosphoPoint, SPIKE; PMID 12124778, 18942077, 10362260, 10973963, 10747892, 15644315, 16772293, 16189514]
- MAP3K4 (Mitogen-activated protein kinase kinase kinase 4) acts on GADD45A [HINT, HPRD, Lit-BM-17, PhosphoPoint, SPIKE, Wang; PMID 12052864, 33961781, 9827804, 17145710]
- TP53 (Cellular tumor antigen p53) activates GADD45A [Cui2007, HINT, SPIKE, Wang; PMID 16990795, 14627995, 15603758]
- MAPK14 (Mitogen-activated protein kinase 14) activates GADD45A [HPRD, SPIKE; PMID 12748288, 11163539]
- ACTL6A+ACTL6B+ARID1A+ARID1B+ARID2+PBRM1+SMARCA2+SMARCA4+SMARCB1+SMARCC1+SMARCC2+SMARCD1+SMARCD2+SMARCD3+SMARCE1 complex activates GADD45A [SPIKE; PMID 18414052]
- ATF2 (Cyclic AMP-dependent transcription factor ATF-2) activates GADD45A [SPIKE, Wang; PMID 17700520]
- HNRNPA0 (Heterogeneous nuclear ribonucleoprotein A0) activates GADD45A [SPIKE; PMID 21173571]
- HNRNPD (Heterogeneous nuclear ribonucleoprotein D0) inhibits GADD45A [SPIKE; PMID 21173571]
- NFYA+NFYB+NFYC complex activates GADD45A [SPIKE; PMID 14586402]
- PARN (Poly(A)-specific ribonuclease PARN) activates GADD45A [SPIKE; PMID 20932473]
- SMARCA4 (SWI/SNF-related matrix-associated actin-dependent regulator of chromatin subfamily A member 4) activates GADD45A [SPIKE; PMID 18414052]
- TIA1 (Cytotoxic granule associated RNA binding protein TIA1) inhibits GADD45A [SPIKE; PMID 21173571]
- TIAL1 (Nucleolysin TIAR) inhibits GADD45A [SPIKE; PMID 21173571]
- TRIM28 (Transcription intermediary factor 1-beta) inhibits GADD45A [SPIKE; PMID 17942393]
- Signalling regulators without a cited paper, each activates GADD45A: ACVR1, AKT1, ARHGAP24, CARM1, CREBBP, EP300, KAT2A, LATS1, MAPK1, NF1, PBK, POU2F1, PRMT1, SIRT1, TADA2B, TAF9, TP63 [Wang]
- Signalling regulators without a cited paper, each inhibits GADD45A: MAX, MYC [Wang]
- TP53 (Cellular tumor antigen p53) activates (majority of sources) or inhibits GADD45A [DoRothEA-A, DoRothEA-reviews, ExTRI, KEGG, KEGG-MEDICUS, NTNU.Curated, PAZAR, ReMap, RegNetwork, SIGNOR, TFactS, TRED, TRRUST, DoRothEA confidence A; PMID 10094833, 10321740, 10327059, 10435630, 10566557, 10749144, 11221850, 11420680, 12007564, 12806965, 15031557, 15186775, 15721278, 15735726, 16581545, 16714289, 17063488, 17084916, 17344317, 17440969, 17700520, 18225552, 18350249, 20797428, 20840860, 21245169, 21394211, 21836608, 22262183, 22801474, 23114628, 23576563, 23948959, 7624148, 8892753, 9154806, 9191059, 9233781, 9405685, 9519881, 9566896, 9931282]
- MYC (Myc proto-oncogene protein) represses transcription of GADD45A [ARACNe-GTEx, DoRothEA-A, ExTRI, HTRI, HTRIdb, NTNU.Curated, TFactS, DoRothEA confidence A; PMID 10913183, 14519204, 15021909, 15721278, 21835778, 9190899, 9811446]
- BRCA1 (Breast cancer type 1 susceptibility protein) activates (majority of sources) or inhibits GADD45A [TRRUST; PMID 10962562, 11777930, 12647291, 17428466, 18025037, 18350249]
- POU2F1 (POU domain, class 2, transcription factor 1) induces transcription of GADD45A [ExTRI, NTNU.Curated, RegNetwork, TRED, TRRUST, DoRothEA confidence A; PMID 11221850, 11420680, 11525640, 14586402, 17700520, 23580612]
- FOXO3 (Forkhead box protein O3) induces transcription of GADD45A [ExTRI, GEREDB, KEGG, TFactS, DoRothEA confidence A; PMID 11964479, 12048180, 15721278, 18845647, 21835778]
- FOXO1 (Forkhead box protein O1) induces transcription of GADD45A [GEREDB, Pavlidis2021, TFactS; PMID 15632117, 17599040, 20088826]
- NFYA (Nuclear transcription factor Y subunit alpha) induces transcription of GADD45A [NTNU.Curated, TRRUST, DoRothEA confidence D; PMID 11420680, 11525640, 14586402]
- TP63 (Tumor protein 63) induces transcription of GADD45A [ExTRI, PAZAR; PMID 9032395, 9405685, 18260640]
- ATF2 (Cyclic AMP-dependent transcription factor ATF-2) induces transcription of GADD45A [ExTRI, NTNU.Curated; PMID 17189429, 17700520]
- FOSB+JUN complex induces transcription of GADD45A [DoRothEA-A, ExTRI, HTRI, TRRUST; PMID 17084916, 9032395]
- FOSB+JUNB complex induces transcription of GADD45A [DoRothEA-A, ExTRI, HTRI, TRRUST; PMID 17084916, 9032395]
- FOSB+JUND complex induces transcription of GADD45A [DoRothEA-A, ExTRI, HTRI, TRRUST; PMID 17084916, 9032395]
- FOSL1+JUN complex induces transcription of GADD45A [DoRothEA-A, ExTRI, HTRI, TRRUST; PMID 17084916, 9032395]
- FOSL1+JUNB complex induces transcription of GADD45A [DoRothEA-A, ExTRI, HTRI, TRRUST; PMID 17084916, 9032395]
- FOSL1+JUND complex induces transcription of GADD45A [DoRothEA-A, ExTRI, HTRI, TRRUST; PMID 17084916, 9032395]
- FOSL2+JUN complex induces transcription of GADD45A [DoRothEA-A, ExTRI, HTRI, TRRUST; PMID 17084916, 9032395]
- FOSL2+JUNB complex induces transcription of GADD45A [DoRothEA-A, ExTRI, HTRI, TRRUST; PMID 17084916, 9032395]
- FOSL2+JUND complex induces transcription of GADD45A [DoRothEA-A, ExTRI, HTRI, TRRUST; PMID 17084916, 9032395]
- FOS+JUN complex induces transcription of GADD45A [DoRothEA-A, ExTRI, HTRI, TRRUST; PMID 17084916, 9032395]
- FOS+JUNB complex induces transcription of GADD45A [DoRothEA-A, ExTRI, HTRI, TRRUST; PMID 17084916, 9032395]
- FOS+JUND complex induces transcription of GADD45A [DoRothEA-A, ExTRI, HTRI, TRRUST; PMID 17084916, 9032395]
- JUN complex induces transcription of GADD45A [DoRothEA-A, ExTRI, HTRI, TRRUST; PMID 17084916, 9032395]
- JUNB complex induces transcription of GADD45A [DoRothEA-A, ExTRI, HTRI, TRRUST; PMID 17084916, 9032395]
- JUNB+JUND complex induces transcription of GADD45A [DoRothEA-A, ExTRI, HTRI, TRRUST; PMID 17084916, 9032395]
- JUND (Transcription factor JunD) induces transcription of GADD45A [DoRothEA-A, ExTRI, HTRI, HTRIdb, ReMap, TRRUST, DoRothEA confidence A; PMID 17084916, 21734453]
- JUND complex induces transcription of GADD45A [DoRothEA-A, ExTRI, HTRI, TRRUST; PMID 17084916, 9032395]
- JUN+JUNB complex induces transcription of GADD45A [DoRothEA-A, ExTRI, HTRI, TRRUST; PMID 17084916, 9032395]
- JUN+JUND complex induces transcription of GADD45A [DoRothEA-A, ExTRI, HTRI, TRRUST; PMID 17084916, 9032395]
- PPARG (Peroxisome proliferator-activated receptor gamma) induces transcription of GADD45A [ExTRI, GEREDB, NTNU.Curated, RegNetwork, TRED, DoRothEA confidence D; PMID 12881480, 15064713]
- TP73 (Tumor protein p73) induces transcription of GADD45A [ExTRI, GEREDB, HTRIdb; PMID 10435630, 21245298]
- ATM (Serine-protein kinase ATM) induces transcription of GADD45A [TRRUST; PMID 20164679]
- EGR1 (Early growth response protein 1) induces transcription of GADD45A [ExTRI, HOCOMOCO, NTNU.Curated, PAZAR, DoRothEA confidence C; PMID 15616591]
- ESR2 (Estrogen receptor beta) induces transcription of GADD45A [ExTRI, NTNU.Curated; PMID 21120602]
- FOXO4 (Forkhead box protein O4) induces transcription of GADD45A [ExTRI, KEGG, TFactS, TFe, DoRothEA confidence A; PMID 12048180]
- FOXP3 (Forkhead box protein P3) regulates transcription of GADD45A [HTRIdb; PMID 20554955]
- MAX (Protein max) induces transcription of GADD45A [HTRI, HTRIdb, DoRothEA confidence D; PMID 15021909]
- POU5F1 (POU domain, class 5, transcription factor 1) induces transcription of GADD45A [TRRUST, DoRothEA confidence D; PMID 11704867]
- Transcription factors without a cited paper, each regulates transcription of GADD45A: CEBPA, E2F4 [PAZAR, RegNetwork, TRED, DoRothEA confidence A]; NFKB1 [KEGG, RegNetwork, TRED, DoRothEA confidence A]
- hsa-miR-374a-5p targets the mRNA of GADD45A [miRTarBase; PMID 21274007, 32269736]
- hsa-miR-3189-3p targets the mRNA of GADD45A [ncRDeathDB; PMID 25698447]
- hsa-miR-3189-5p targets the mRNA of GADD45A [ncRDeathDB; PMID 25698447]
- hsa-miR-4270 targets the mRNA of GADD45A [miRTarBase; PMID 33042452]
- Small molecules without a cited paper, each acts on GADD45A: 31703 [CancerDrugsDB]
- Binding partners, no direction known: CDKN1A [HINT, HPRD, SPIKE; PMID 10912791, 15644315, 16772293, 7478594, 16189514]; DCTN2 [HPRD, HuRI, IntAct, SPIKE; PMID 16189514, 21988832, 32296183]; FTL [HPRD, SPIKE; PMID 16169070]; GADD45A [HINT, HPRD; PMID 11498536, 22058036]; GADD45GIP1 [HPRD, Lit-BM-17, SPIKE; PMID 12716909]; NPM1 [HINT, HPRD; PMID 15644315, 16772293]; NUCB2 [InnateDB, Lit-BM-17; PMID 21988832]; PPARA [HPRD, SPIKE; PMID 10872826, 16189514]; RXRA [BioGRID, HPRD, Lit-BM-17, SPIKE; PMID 10872826, 21900206, 16189514]; SH3GLB1 [InnateDB, Lit-BM-17; PMID 21988832]

Intercellular roles and location: intracellular
SignaLink pathways: T-cell receptor